ACP5
Type: protein
Organism: Homo sapiens
Identifier: P13686
Protein name: Tartrate-resistant acid phosphatase type 5

Curated causal relations that act on it:
MITF (Microphthalmia-associated transcription factor) increases the expression of ACP5 by transcriptional regulation (indirect).
  Evidence (PMID 11481336; Mus musculus, RAW-264.7 cell): The combination of MITF and PU.1 synergistically activated the TRAP promoter in transient assays.

SPI1 (Transcription factor PU.1) increases the expression of ACP5 by transcriptional regulation (indirect).
  Evidence (PMID 11481336; Mus musculus): The combination of MITF and PU.1 synergistically activated the TRAP promoter in transient assays.